Organism: Xylella fastidiosa (strain M23)

Sub-pathway: oxaloacetate from (S)-malate (quinone route)
Step 1 of 1: Probable malate:quinone oxidoreductase, gene mqo (XfasM23_1853), UniProt B2I8R2, EC 1.1.5.4
  (S)-malate + a quinone = a quinol + oxaloacetate [RHEA:46012]
  Cofactors: FAD
  Evidence for the pathway: by sequence model

Sub-pathway: succinate from succinyl-CoA (ligase route)
Step 1 of 1: Succinate--CoA ligase [ADP-forming] subunit beta, gene sucC (XfasM23_2037), UniProt B2I9R4, EC 6.2.1.5
  succinyl-CoA + ADP + phosphate => succinate + ATP + CoA [RHEA:17661]
  succinyl-CoA + GDP + phosphate => GTP + succinate + CoA [RHEA:22120]
  Cofactors: Mg(2+)
  Function: Succinyl-CoA synthetase functions in the citric acid cycle (TCA), coupling the hydrolysis of succinyl-CoA to the synthesis of either ATP or GTP and thus represents the only step of substrate-level phosphorylation in the TCA. The beta subunit provides nucleotide specificity of the enzyme and binds the substrate succinate, while the binding sites for coenzyme A and phosphate are found in the alpha subunit.
  Evidence for the pathway: by sequence model

Pathway: tricarboxylic acid cycle (carbohydrate metabolism) in Xylella fastidiosa (strain M23).
